MNXR199209: reaction in the MetaNetX namespace

Reaction: CO2 (MNXM13) + 4-Carboxy-1-hydroxybutyryl-ThPP (MNXM1556156) = 5 H(+) (MNXM1) + thiamine diphosphate (MNXM256) + 2-oxoadipate (MNXM263)
Mass and charge balanced.
Compounds:
- CO2 (MNXM13; chebi:16526), CO2, charge 0, SMILES O=C=O
- 4-Carboxy-1-hydroxybutyryl-ThPP (MNXM1556156; keggC:C22667), C17H27N4O10P2S, charge 1, SMILES CC1=NC(N)=C(C[N+]2=C(C(O)CCCC(=O)O)SC(CCOP(=O)(O)OP(=O)(O)O)=C2C)C=N1
- H(+) (MNXM1; mnx:PROTON), H, charge 1, SMILES [H+]
- thiamine diphosphate (MNXM256; chebi:58937), C12H16N4O7P2S, charge -2, SMILES CC1=NC(N)=C(C[N+]2=CSC(CCOP(=O)([O-])OP(=O)([O-])[O-])=C2C)C=N1
- 2-oxoadipate (MNXM263; chebi:57499), C6H6O5, charge -2, SMILES O=C([O-])CCCC(=O)C(=O)[O-]
EC numbers: 1.2.4.-

The same reaction in each source database:
- KEGG R13166: 2-Oxoadipate + Thiamin diphosphate <=> 4-Carboxy-1-hydroxybutyryl-ThPP + CO2
